Curated chemical-gene interactions, Comparative Toxicogenomics Database
Organism: Mus musculus

Interactions in context:
- CASR protein results in increased susceptibility to the compound (PMID 15068510)

Compound: N-(2-chlorophenylpropyl)-1-(3-methoxyphenyl)ethylamine (MeSH C107873)
